# RBL1
Type: protein
Organism: Homo sapiens
Identifier: P28749
Protein name: Retinoblastoma-like protein 1

Curated causal relations that act on it:
1. PPP2CA (Serine/threonine-protein phosphatase 2A catalytic subunit alpha isoform) up-regulates RBL1 by dephosphorylation.
  Evidence (PMID 15467457; Homo sapiens): Pocket protein family consists of the retinoblastoma tumor suppressor protein (prb) and the functionally and structurally related proteins p107 and p130./dephosphorylation of p130 and p107 in cell extracts is inhibited by concentrations of okadaic acid known to inhibit pp2a, but not pp1. Finally, the pp2a catalytic subunit pp2a/c) specifically interacts with both p130 and p107 / the cell cycle repressor activity of pocket proteins is inactivated by cdk mediated phosphorylation.
2. CDK4 (Cyclin-dependent kinase 4) up-regulates the activity of RBL1 by phosphorylation at Ser650 (SVHERYSsPTAGSAK), Ser964 (MMDAPPLsPFPHIKQ), Thr369 (KRSFAPStPLTGRRY).
  Evidence (PMID 12006580; Homo sapiens): Here we assessed the effects of alanine substitution at the individual or combined Cdk4(6)-specific sites in p130, compared with homologous sites in p107 (Thr(369)/Ser(650)/Ser(964)). In U-2-OS cells, the triple p107(DeltaCdk4)* mutant strongly inhibited E2F-4 activity and imposed a G(1) arrest resistant to cyclin D1 coexpression.